a D-galactosylceramide + H2O = an N-acyl-sphingoid base + D-galactose
Rhea reaction RHEA:43412

Left side:
- a D-galactosylceramide [galactosylceramide]: CHEBI:36498; formula C10H17NO8R2, charge 0; SMILES [1*]C(=O)N[C@@H](COC1O[C@H](CO)[C@H](O)[C@H](O)[C@H]1O)[C@@H]([2*])O
- H2O [water]: CHEBI:15377; formula H2O, charge 0; SMILES O
Right side:
- an N-acyl-sphingoid base [N-acylsphingoid]: CHEBI:83273; formula C4H7NO3R2, charge 0; SMILES [1*][C@@H](O)[C@H](CO)NC([2*])=O
- D-galactose [D-galactopyranose]: CHEBI:4139; formula C6H12O6, charge 0; SMILES OC[C@H]1OC(O)[C@H](O)[C@@H](O)[C@H]1O
Reaction SMILES (left to right): [1*]C(=O)N[C@@H](COC1O[C@H](CO)[C@H](O)[C@H](O)[C@H]1O)[C@@H]([2*])O.[H]O[H]>>[1*][C@@H](O)[C@H](CO)NC([2*])=O.OC[C@H]1OC(O)[C@H](O)[C@@H](O)[C@H]1O
Status: approved, chemically balanced.
General form of 1 reaction(s):
- beta-D-galactosyl-(1<->1)-sphing-4-enine + H2O = sphing-4-enine + D-galactose (RHEA:43908)

Enzymes curated in Swiss-Prot (8 proteins, 8 organisms):
- Mus musculus (Mouse): Galc, Galactocerebrosidase (P54818; physiological direction left-to-right; experimental; PMID:10861297)
- Canis lupus familiaris (Dog) (Canis familiaris): GALC, Galactocerebrosidase (P54804; physiological direction left-to-right; by similarity)
- Danio rerio (Zebrafish) (Brachydanio rerio): galc, Galactocerebrosidase (Q5SNX7; physiological direction left-to-right; by similarity)
- Homo sapiens (Human): GALC, Galactocerebrosidase (P54803; physiological direction left-to-right; by similarity)
- Macaca mulatta (Rhesus macaque): GALC, Galactocerebrosidase (O02791; physiological direction left-to-right; by similarity)
- Salmo salar (Atlantic salmon): galc, Galactocerebrosidase (B5X3C1; physiological direction left-to-right; by similarity)
- Xenopus laevis (African clawed frog): galc, Galactocerebrosidase (Q498K0; physiological direction left-to-right; by similarity)
- Xenopus tropicalis (Western clawed frog) (Silurana tropicalis): galc, Galactocerebrosidase (Q0VA39; physiological direction left-to-right; by similarity)

Literature: PMID:10861297, PMID:4522795, PMID:8399327
